Glycolysis in Thunnus albacares (Yellowfin tuna) (Neothunnus macropterus)

Class: Carbohydrate degradation

Sub-pathway: D-glyceraldehyde 3-phosphate and glycerone phosphate from D-glucose
Step 4 of 4: Fructose-bisphosphate aldolase A, gene ALDOA, UniProt P86979, EC 4.1.2.13
  beta-D-fructose 1,6-bisphosphate <=> D-glyceraldehyde 3-phosphate + dihydroxyacetone phosphate [RHEA:14729]
  Evidence for the pathway: by similarity

Sub-pathway: pyruvate from D-glyceraldehyde 3-phosphate
Step 4 of 5: Alpha-enolase, gene ENO1, UniProt I0J1J1, EC 4.2.1.11
  (2R)-2-phosphoglycerate <=> phosphoenolpyruvate + H2O [RHEA:10164]
  Cofactors: Mg(2+)
  Location: Cytoplasm
  Function: Enolase that catalyzes the conversion of 2-phosphoglycerate to phosphoenolpyruvate in glycolysis and the reverse reaction in gluconeogenesis (By similarity). Also involved in various processes such as growth control, hypoxia tolerance and allergic responses (By similarity).
  Evidence for the pathway: by similarity
Step 4 of 5: Beta-enolase, gene ENO3, UniProt P86978, EC 4.2.1.11
  (2R)-2-phosphoglycerate <=> phosphoenolpyruvate + H2O [RHEA:10164]
  Cofactors: Mg(2+)
  Location: Cytoplasm
  Function: Enolase that catalyzes the conversion of 2-phosphoglycerate to phosphoenolpyruvate in glycolysis and the reverse reaction in gluconeogenesis. Appears to have a function in striated muscle development and regeneration.
  Evidence for the pathway: by similarity
